Relations of Homo sapiens RNF44 in Comparative Toxicogenomics Database, through Pathway Commons
This database curates links between chemicals and genes. Its gene-to-gene pairs are inferred by rule, often only because both genes are linked to the same chemical, so the cited papers may not show a direct effect.

RNF44 has its expression controlled by NOG [PMID 27188386].
RNF44 is affected by 2-methylcholine [PMID 21179406]; Arsenic [PMID 25304211]; Resveratrol [PMID 23557933]; all-trans-retinoic acid [PMID 33167477]; atrazine [PMID 22378314]; benzo[a]pyrene [PMID 27901495]; carbamazepine [PMID 25979313]; cisplatin [PMID 27594783]; cobalt dichloride [PMID 19376846]; copper(II) sulfate [PMID 19549813]; cyclosporin A [PMID 25562108, 27989131]; diazinon [PMID 22964155]; dicrotophos [PMID 28302478]; diuron [PMID 35967413]; dorsomorphin [PMID 27188386]; doxorubicin [PMID 29803840]; fulvestrant [PMID 31601247]; menadione [PMID 20044591]; methylmercury chloride [PMID 23179753]; ozone [PMID 35430440]; succimer [PMID 26378955]; valproic acid [PMID 23179753, 25979313, 26272509, 27188386]; vorinostat [PMID 27188386].